Pathway: ethanolamine degradation
Organism: Salmonella dublin (strain CT_02021853)

Class: Amine and polyamine degradation

Member: Ethanolamine ammonia-lyase small subunit, gene eutC (SeD_A2824), UniProt B5FQF0, EC 4.3.1.7
  ethanolamine = acetaldehyde + NH4(+) [RHEA:15313]
  Cofactors: adenosylcob(III)alamin
  Location: Bacterial microcompartment
  Function: Catalyzes the deamination of various vicinal amino-alcohols to oxo compounds. Allows this organism to utilize ethanolamine as the sole source of nitrogen and carbon in the presence of external vitamin B12.
  Evidence for the pathway: by sequence model
